Pathway figure: Schematic diagram illustrating the mechanism of WYHZTL formula in regulating Wnt/Beta-catenin signaling pathway
Paper: Wenyang Huazhuo Tongluo formula inhibits fibrosis via suppressing Wnt/β-catenin signaling pathway in a Bleomycin-induced systemic sclerosis mouse model. Qian Wang, et al. Chin Med. 2018;13:17. PMC5870182, F6
Candidate Homo sapiens genes, from OCR of the figure and alias matching: GSK3B, APC, CTNNB1, CCND1, ECT

Caption: A schematic diagram illustrating the mechanism of WYHZTL formula in regulating Wnt/β-catenin signaling pathway. When Wnt protein binds to the transmembrane frizzled receptor (Frizzled family member, Frz) and co-receptor LRP on the cell membrane, cytoplasmic disheveled (Dsh) inhibits activity of the Glycogen synthase kinase 3β (GSK3β) which causes the depolymerization of β-catenin destruction complex-Axin/APC/casein kinase Iα (CKIα)/GSK3β. The degradation of β-catenin is inhibited, then enriched in the cytoplasm and entered into the nucleus, which interacts with transcription factor T cell factor/lymphoid enhancer (TCF/LEF) to form a transcription complex that initiates downstream target genes expression. The target genes include cyclin D1, survivin, connective tissue growth factor (CTGF), which results in activation and transformation of fibroblast to myofibroblast. At last, the excess deposition of extracellular matrix (ECM) leads to the occurrence of skin fibrosis. In our present study, we reveal a mechanism of WYHZTL formula in inhibiting Wnt/β-catenin signaling pathway which can ameliorate skin fibrosis in Bleomycin-induced SSc mouse model
